Pathway figure: PKM2 facilitates the release of cytokines, such as CXCL1 and MIF, from tumor cells, which can bind to the CXCR2/CXCR4 receptors on the surface of MDSCs
Paper: PKM2 orchestrates tumor progression via metabolic reprogramming and MDSCs-mediated immune suppression in the tumor microenvironment. Wenxi Liu, et al. Front Immunol. 2025;16(NA). PMC12425903, F2
Automatic matches of the figure's words to Homo sapiens gene names (unchecked): STAT3, CAT, MIF, CXCL1, CXCR2, CXCR4

Caption: PKM2 facilitates the release of cytokines, such as CXCL1 and MIF, from tumor cells, which can bind to the CXCR2/CXCR4 receptors on the surface of MDSCs. This interaction activates relevant signaling pathways within MDSCs, including the STAT3 signaling pathway. Upon activation of the STAT3 signaling pathway. Activated STAT3 functions as a transcription factor that binds to cathepsin (Cat) gene promoters and recruits transcriptional coactivators including histone acetyltransferases (HATs). HAT-mediated histone acetylation induces chromatin relaxation, thereby potentiating cathepsin gene transcription
